ONO 1301
Mus musculus, Comparative Toxicogenomics Database, MeSH C105488

Interactions in context:
- ONO 1301 inhibits the reaction [[Galactosamine co-treated with lipopolysaccharide, E coli O55-B5] results in increased cleavage of CASP3 protein] (PMID 28887131)
- ONO 1301 inhibits the reaction [[Galactosamine co-treated with lipopolysaccharide, E coli O55-B5] results in increased expression of CCL2 mRNA] (PMID 28887131)
- ONO 1301 inhibits the reaction [[Galactosamine co-treated with lipopolysaccharide, E coli O55-B5] results in increased expression of CYBA protein] (PMID 28887131)
- (2-(4-(4-isopropoxybenzyl)-phenylamino) imidazoline) inhibits the reaction [ONO 1301 inhibits the reaction [[Galactosamine co-treated with lipopolysaccharide, E coli O55-B5] results in increased expression of GPT protein]] (PMID 28887131)
- ONO 1301 inhibits the reaction [[Galactosamine co-treated with lipopolysaccharide, E coli O55-B5] results in increased expression of GPT protein] (PMID 28887131)
- ONO 1301 inhibits the reaction [[Galactosamine co-treated with lipopolysaccharide, E coli O55-B5] results in increased expression of HBEGF mRNA] (PMID 28887131)
- ONO 1301 inhibits the reaction [[Galactosamine co-treated with lipopolysaccharide, E coli O55-B5] results in increased expression of IL1B mRNA] (PMID 28887131)
- (2-(4-(4-isopropoxybenzyl)-phenylamino) imidazoline) inhibits the reaction [ONO 1301 inhibits the reaction [[Galactosamine co-treated with lipopolysaccharide, E coli O55-B5] results in increased expression of MPO protein]] (PMID 28887131)
- ONO 1301 inhibits the reaction [[Galactosamine co-treated with lipopolysaccharide, E coli O55-B5] results in increased expression of MPO protein] (PMID 28887131)
- ONO 1301 inhibits the reaction [[Galactosamine co-treated with lipopolysaccharide, E coli O55-B5] results in increased expression of NFE2L2 mRNA] (PMID 28887131)
- ONO 1301 inhibits the reaction [[Galactosamine co-treated with lipopolysaccharide, E coli O55-B5] results in increased phosphorylation of STAT3 protein] (PMID 28887131)
- ONO 1301 inhibits the reaction [[Galactosamine co-treated with lipopolysaccharide, E coli O55-B5] results in increased expression of TNF mRNA] (PMID 28887131)

Effects on cell and tissue processes:
- (2-(4-(4-isopropoxybenzyl)-phenylamino) imidazoline) inhibits the reaction [ONO 1301 inhibits the reaction [[Galactosamine co-treated with lipopolysaccharide, E coli O55-B5] results in increased apoptotic process]], in Liver (PMID 28887131)
- ONO 1301 inhibits the reaction [[Galactosamine co-treated with lipopolysaccharide, E coli O55-B5] results in increased apoptotic process], in Liver (PMID 28887131)
- (2-(4-(4-isopropoxybenzyl)-phenylamino) imidazoline) inhibits the reaction [ONO 1301 inhibits the reaction [[Galactosamine co-treated with lipopolysaccharide, E coli O55-B5] results in increased leukocyte migration involved in inflammatory response]], in Liver (PMID 28887131)
- ONO 1301 inhibits the reaction [[Galactosamine co-treated with lipopolysaccharide, E coli O55-B5] results in increased leukocyte migration involved in inflammatory response], in Liver (PMID 28887131)
- ONO 1301 inhibits the reaction [[Galactosamine co-treated with lipopolysaccharide, E coli O55-B5] results in increased reactive oxygen species biosynthetic process], in Liver (PMID 28887131)
